# LAG3 (CD223)
Class: protein
Family: CD molecules; Other immune checkpoint proteins
Genes: human LAG3; mouse Lag3; rat Lag3

Ligands:
1. Approved drug: relatlimab (antibody, antagonist, selective; human)
2. fianlimab (antibody, binding; pKd 9.9; human; PMID 31395688)
3. fianlimab (antibody, binding, selective; pKd 8.5; human; PMID 31395688)